ADSS: innate immunity interactions
Curated in InnateDB. Organism: Homo sapiens.

Ubiquitination reaction involving ADSS and UBB (ubiquitination reaction). deubiquitinase assay, T cell, T-lymphocyte cell line, PMID 24816145